superpathway of pyrimidine ribonucleotides de novo biosynthesis
Source: HumanCyc, through Pathway Commons. Organism: Homo sapiens.
Genes (15): CAD, CMPK1, CMPK2, CTPS1, CTPS2, DHODH, NME1, NME2, NME2P1, NME3, NME4, NME5, NME6, NME7, UMPS
Small molecules (15): (S)-dihydroorotate; 2,4,6-trinitrobenzenesulfonic acid; 5-O-phosphonato-alpha-D-ribofuranosyl diphosphate(5-); CTP(4-); L-aspartate(1-); L-glutamate(1-); L-glutamine zwitterion; N-carbamoyl-L-aspartate(2-); UDP(3-); UTP(4-); carbamoyl phosphate(2-); hydrogencarbonate; orotate; orotidine 5'-phosphate(3-); uridine 5'-monophosphate(2-)
The pairs below are inferred automatically from reactions and complexes. Any citations are for those, not for the pair itself.

Binary relations derived from the pathway's reactions:
- 2,4,6-trinitrobenzenesulfonic acid affects DHODH [PMID 9693067, 10891080].
- CMPK1 catalyses a step that precedes the step catalysed by NME1, NME2 [PMID 3026468, 7050910, 9924799, 10462544, 11912132]; NME2P1, NME5, NME7 [PMID 11912132]; NME3, NME6 [PMID 10462544, 11912132]; NME4 [PMID 9098850, 9099850, 11912132].
- CMPK2 catalyses a step that precedes the step catalysed by NME1, NME2 [PMID 9924799]; NME2P1, NME3, NME5, NME6, NME7; NME4 [PMID 9098850, 9099850].
- Each of NME1, NME2 catalyses a step that precedes the step catalysed by CTPS1 [PMID 9924799, 16179339]; CTPS2 [PMID 9924799, 10899599, 16179339].
- Each of NME2P1, NME3, NME5, NME6, NME7 catalyses a step that precedes the step catalysed by CTPS1 [PMID 16179339]; CTPS2 [PMID 10899599, 16179339].
- NME4 catalyses a step that precedes the step catalysed by CTPS1 [PMID 9098850, 16179339]; CTPS2 [PMID 9098850, 10899599, 16179339].
- UMPS catalyses a step that precedes the step catalysed by CMPK1 [PMID 2767686, 3279416, 6574608, 6893554, 9042911, 11912132]; CMPK2 [PMID 2767686, 3279416, 6574608, 6893554, 9042911].
- hydrogencarbonate is consumed under control of CAD [PMID 19472, 4684686, 8619816].
- Each of L-aspartate(1-), carbamoyl phosphate(2-) is consumed under control of CAD [PMID 19472, 2565865, 2995985, 4684686, 8619816].
- Each of orotate, 5-O-phosphonato-alpha-D-ribofuranosyl diphosphate(5-) is consumed under control of UMPS [PMID 6893554, 8631878, 9042911, 18184586].
- (S)-dihydroorotate is consumed under control of DHODH [PMID 165196, 6105839, 9693067, 10727948, 10889450, 13115431].
- N-carbamoyl-L-aspartate(2-) is consumed under control of CAD [PMID 2565865, 7628474, 8619816].
- UTP(4-) is consumed under control of CTPS1, CTPS2 [PMID 10899599, 16179339, 16820675].
- orotidine 5'-phosphate(3-) is consumed under control of UMPS [PMID 2767686, 3279416, 6574608, 6893554, 8631878, 9042911 and 1 more].
- uridine 5'-monophosphate(2-) is consumed under control of CMPK1 [PMID 10462544, 11912132]; CMPK2.
- UDP(3-) is consumed under control of NME1, NME2 [PMID 1851158, 9488696, 9924799, 11277919, 12972261, 13211603]; NME2P1, NME3, NME5, NME6, NME7; NME4 [PMID 9098850, 9099850, 9488696, 10799505, 18635542].
- L-glutamine zwitterion is consumed under control of CAD [PMID 19472, 4684686, 8619816]; CTPS1, CTPS2 [PMID 10899599, 16179339, 16820675].
- hydrogencarbonate is used to produce L-glutamate(1-) [PMID 4684686, 8619816]; carbamoyl phosphate(2-) [PMID 4684686, 6249820, 8619816, 10347186, 12853138].
- Each of L-aspartate(1-), carbamoyl phosphate(2-) is used to produce N-carbamoyl-L-aspartate(2-) [PMID 2565865, 2995985, 4684686, 8619816].
- Each of orotate, 5-O-phosphonato-alpha-D-ribofuranosyl diphosphate(5-) is used to produce orotidine 5'-phosphate(3-) [PMID 3279416, 6574608, 6893554, 8631878, 9042911, 18184586].
- (S)-dihydroorotate is used to produce orotate [PMID 165196, 6105839, 9693067, 10889450, 13115431].
- N-carbamoyl-L-aspartate(2-) is used to produce (S)-dihydroorotate [PMID 2565865, 8619816].
- UTP(4-) is used to produce CTP(4-), L-glutamate(1-) [PMID 10899599, 16179339, 16820675].
- orotidine 5'-phosphate(3-) is used to produce uridine 5'-monophosphate(2-) [PMID 3279416, 6574608, 6893554, 8631878, 9042911, 18184586].
- uridine 5'-monophosphate(2-) is used to produce UDP(3-) [PMID 40615, 10462544, 11912132, 17999954].
- UDP(3-) is used to produce UTP(4-) [PMID 1009117, 1851158, 7154942, 9099850, 9342341, 9488696 and 10 more].
- L-glutamine zwitterion is used to produce L-glutamate(1-) [PMID 762062, 1460020, 2564390, 3214421, 4348202, 4684686 and 16 more]; CTP(4-) [PMID 10899599, 16179339, 16820675]; carbamoyl phosphate(2-) [PMID 4684686, 8619816].
- CAD controls production of L-glutamate(1-) [PMID 19472, 4684686, 8619816]; (S)-dihydroorotate [PMID 2565865, 7628474, 8619816]; N-carbamoyl-L-aspartate(2-) [PMID 19472, 2565865, 2995985, 4684686, 8619816]; carbamoyl phosphate(2-) [PMID 19472, 2565865, 4684686, 8619816].
- CMPK1 controls production of UDP(3-) [PMID 10462544, 11912132].
- CMPK2 controls production of UDP(3-).
- Each of CTPS1, CTPS2 controls production of CTP(4-), L-glutamate(1-) [PMID 10899599, 16179339, 16820675].
- DHODH controls production of orotate [PMID 165196, 6105839, 9693067, 10727948, 10889450, 13115431].
- Each of NME1, NME2 controls production of UTP(4-) [PMID 1851158, 9488696, 9924799, 11277919, 12972261, 13211603].
- Each of NME2P1, NME3, NME5, NME6, NME7 controls production of UTP(4-).
- NME4 controls production of UTP(4-) [PMID 9098850, 9099850, 9488696, 10799505, 18635542].
- UMPS controls production of orotidine 5'-phosphate(3-) [PMID 6893554, 8631878, 9042911, 18184586]; uridine 5'-monophosphate(2-) [PMID 2767686, 3279416, 6574608, 6893554, 8631878, 9042911 and 1 more].
- hydrogencarbonate reacts with L-glutamine zwitterion [PMID 4684686, 8619816].
- L-aspartate(1-) reacts with carbamoyl phosphate(2-) [PMID 2565865, 2995985, 4684686, 8619816].
- orotate reacts with 5-O-phosphonato-alpha-D-ribofuranosyl diphosphate(5-) [PMID 3279416, 6574608, 6893554, 8631878, 9042911, 18184586].
- UTP(4-) reacts with L-glutamine zwitterion [PMID 10899599, 16179339, 16820675].
- Found in complexes with one another: NME1, NME2.